A biosynthetic gene cluster
Organism: Streptomyces sp. NBRC 109706 (NCBI taxon 1550035)
Biosynthetic class: PKS
Locus: BBOM01000004.1, positions 294463-356479
Annotation: completeness unknown, quality questionable.

Genes, in cluster order
- ctg1_orf245 (372 aa, + strand). predicted role: other
- ctg1_orf246 (376 aa, + strand). predicted role: transport
- ctg1_orf247 (255 aa, + strand). predicted role: transport
- ctg1_orf248 (418 aa, + strand). predicted role: transport
- ctg1_orf249 (138 aa, + strand)
- ctg1_orf250 (160 aa, + strand)
- ctg1_orf251 (100 aa, + strand)
- ctg1_orf252 (72 aa, + strand)
- ctg1_orf253 (3128 aa, + strand). predicted role: biosynthetic; domain order PKS_KS(Hybrid-KS) - PKS_AT - PKS_PP - PKS_KS(Modular-KS) - PKS_AT - PKS_DH - PKS_ER - PKS_KR - PKS_PP - PKS_Docking_Cterm
- ctg1_orf254 (3893 aa, + strand). predicted role: biosynthetic; domain order PKS_Docking_Nterm - PKS_KS(Modular-KS) - PKS_AT - PKS_DH - PKS_ER - PKS_KR - PKS_PP - PKS_KS(Modular-KS) - PKS_AT - PKS_DH - PKS_KR - PKS_PP - PKS_Docking_Cterm
- ctg1_orf255 (2176 aa, + strand). predicted role: biosynthetic; domain order PKS_Docking_Nterm - PKS_KS(Modular-KS) - PKS_AT - PKS_DH - PKS_ER - PKS_KR - ACP - PKS_Docking_Cterm
- ctg1_orf256 (5477 aa, + strand). predicted role: biosynthetic; domain order PKS_KS(Modular-KS) - PKS_AT - PKS_DH - PKS_KR - ACP - PKS_KS(Modular-KS) - PKS_AT - PKS_DH - PKS_KR - ACP - PKS_KS(Modular-KS) - PKS_AT - PKS_DH - PKS_KR - PKS_PP - Thioesterase
- ctg1_orf257 (534 aa, + strand). predicted role: biosynthetic, additional; domains p450
- ctg1_orf258 (588 aa, + strand). predicted role: biosynthetic, additional; domains Alpha-amylase, Alpha-amylase_C
- ctg1_orf259 (435 aa, + strand). predicted role: biosynthetic, additional
- ctg1_orf260 (119 aa, + strand)
- ctg1_orf261 (255 aa, + strand)
- ctg1_orf262 (148 aa, + strand)
- ctg1_orf263 (486 aa, + strand). predicted role: transport
- ctg1_orf264 (251 aa, + strand)
- ctg1_orf265 (331 aa, + strand). predicted role: regulatory

References: PMID 25603349, doi:10.1021/np900353y

This cluster makes lorneic acid A (MIBiG BGC0001200).

Compounds
- lorneic acid A: C17H22O2, 258.1620 Da; SMILES CCCC\C=C\C1=C(/C=C/CC(O)=O)C=CC(C)=C1; bioactivity: inhibitor at 12.6 milimolar; database ids pubchem:44605341, npatlas:NPA06963